# Metabolism and Physiological Effects of N-Acetyl-L-Alanine (SMP0126554, PW128154)

Organism: Homo sapiens
Category: Metabolite Pathway / Metabolic

## Description
N-Acetyl-L-alanine or N-Acetylalanine, belongs to the class of organic compounds known as N-acyl-alpha amino acids. N-acyl-alpha amino acids are compounds containing an alpha amino acid which bears an acyl group at its terminal nitrogen atom. N-Acetyl-L-alanine can also be classified as an alpha amino acid or a derivatized alpha amino acid. Technically, N-alpha-Acetyl-L-alanine is a biologically available N-terminal capped form of the proteinogenic alpha amino acid L-alanine. N-acetyl amino acids can be produced either via direct synthesis of specific N-acetyltransferases or via the proteolytic degradation of N-acetylated proteins by specific hydrolases. N-terminal acetylation of proteins is a widespread and highly conserved process in eukaryotes that is involved in protection and stability of proteins. N-Acetyl-L-alanine is a product of the enzyme known as ribosomal alanine N-acetyltransferase (EC 2.3.1.128) which catalyzes the transfer of the acetyl group of acetyl CoA to proteins bearing an N-terminal alanine. Excessive amounts N-acetyl amino acids can be detected in the urine with individuals with aminoacylase I deficiency, a genetic disorder. Individuals with aminoacylase I deficiency will experience convulsions, hearing loss and difficulty feeding. Many N-acetylamino acids, including N-acetylalanine, are classified as uremic toxins. Uremic toxins are a diverse group of endogenously produced molecules that, if not properly cleared or eliminated by the kidneys, can cause kidney damage, cardiovascular disease and neurological deficits.

## Genes in the diagram
rimI

## Compounds and other labels in the diagram
Acetyl-CoA; Coenzyme A; L-Alanine; N-Acetyl-L-alanine; Protein; Ribosome

## References
PMID 34986597, PMID 26317986, PMID 30054468, PMID 16465618, PMID 20613759